CELE_T28F3.5, Protein T28F3.5 (Caenorhabditis elegans)
======================================================

Lipid-related gene in the LIPID MAPS Proteome Database (LMP007998). Gene ID 178510. UniProt C1P655.

Synonyms: CELE_T28F3.5
Cofactor: Note=Biotin. ;
Similarity: Contains ATP-grasp domain.
Similarity: Contains biotin carboxylation domain.
Similarity: Contains biotinyl-binding domain.
GO function: acetyl-CoA carboxylase activity (IEA); ATP binding (IEA); biotin carboxylase activity (IEA); metal ion binding (IEA)
GO process: fatty acid biosynthetic process (IEA)
Domains: ATP-grasp fold; ATP-grasp fold, subdomain 1; ATP-grasp fold, subdomain 2; Acetyl-CoA carboxylase, central domain; Acetyl-coenzyme A carboxyltransferase, C-terminal; Biotin carboxylase, C-terminal; Biotin carboxylation domain; Biotin/lipoyl attachment; Carbamoyl-phosphate synthase, large subunit, N-terminal; Carbamoyl-phosphate synthetase large subunit-like, ATP-binding domain; Carboxyl transferase; ClpP/crotonase-like domain; Pre-ATP-grasp domain; Rudiment single hybrid motif; Single hybrid motif